Curated chemical-gene interactions, Comparative Toxicogenomics Database
Organism: organism not stated

The compound results in increased activity of protein:
- EGFR (PMID 22573732)

Interactions in context:
- the compound binds to and results in decreased activity of HRH1 protein (PMID 11134603)

Compound: ebastine (MeSH C058249)
